Automatic matches of the figure's words to Homo sapiens gene names (unchecked): EMP2, BRAP, MFAP1, NT5C2, WDTC1

Caption: A proposed model for crosstalk between the de novo purine metabolic pathway and the intracellular cyclic adenosine monophosphate (cAMP) signalling pathway in Magnaporthe oryzae. Evidence supports a novel crosstalk pathway between de novo purine metabolism and cAMP signalling through MoPdeH and xanthosine monophosphate (XMP) regulating synergistically the growth and virulence of M. oryzae. GMP, guanosine monophosphate; IMP, inosine‐5′‐monophosphate; MPA, mycophenolic acid.
Paper: MoImd4 mediates crosstalk between MoPdeH‐cAMP signalling and purine metabolism to govern growth and pathogenicity in Magnaporthe oryzae . Lina Yang, et al. Mol Plant Pathol. 2019 Apr;20(4):500-518. PMC6422694, Figure 9
Pathway figure: A proposed model for crosstalk between the de novo purine metabolic pathway and the intracellular cyclic adenosine monophosphate (cAMP) signalling pathway in Magnaporthe oryzae
